# Levopimaradiene
KEGG compound C11879
Also called: Abieta-8(14),12-diene

[Properties]
  Formula: C20H32
  Exact mass: 272.2504
  Mol weight: 272.4681

[Reactions]
  Copalyl diphosphate <=> Levopimaradiene + Diphosphate (R06302, EC 4.2.3.32)
  Levopimaradiene <=> Levopimarinol (R06352, EC 1.14.13.-)
  Levopimaradiene <=> Ginkgolide A (R08402)

[Pathways]
  Diterpenoid biosynthesis (map00904)
  Biosynthesis of secondary metabolites (map01110)

[Classification]
  Lipids > PR  Prenol lipids > PR01 Isoprenoids > PR0104 C20 isoprenoids (diterpenes) > PR010405 Abietane diterpenoids
  Phytochemical compounds > Terpenoids > Diterpenoids (C20) > Abietanes

[Cross-references]
  CAS: 122712-77-0
  PubChem: 14041
  ChEBI: 29616
  LIPIDMAPS: LMPR0104050007
  3DMET: B04358
  NIKKAJI: J1.551.927D
